Caption: A working model for the role of PmeR in regulating IAA responses and virulence in PtoDC3000. PtoDC3000 infection leads to the accumulation of IAA within infected leaf tissue. Apoplastic IAA (which is largely in its protonated form at pH 5.7 in the apoplast) can diffuse through the bacterial plasma membrane into the cell (a), where it reprograms bacterial gene expression through either pmeR-dependent (b) or pmeR-independent (c) regulatory mechanisms. The pmeR gene is upregulated by IAA and encodes PmeR, a transcriptional regulator that, in the absence of its ligand, represses transcription of its target genes, pmeR and the adjacent mexAB-oprM operon. Binding of PmeR to its ligand decreases the affinity of PmeR for the operator region of the DNA, leading to the de-repression of both pmeR and mexAB-oprM. The IAA-induced transcription of mexAB-oprM, which encodes an efflux pump, leads to enhanced tolerance to plant-derived antimicrobial compounds, as well as to IAA itself (d). As the IAA-amino acid conjugate IAA-Lys (and not IAA) appears to be a ligand for PmeR, we propose that IAA is converted to IAA-Lys or a similar molecule upon entry into the cell (b’). We propose that PmeR also regulates the expression of one or more unidentified genes (pdr: pmeR-dependent regulator), which encode transcription factors that activate expression of auxin-upregulated (aur) genes (e) that are not direct targets of PmeR. The pmeR-independent pathway responsible for induction of genes in response to IAA presumably involves auxin-responsive transcriptional regulators that have not yet been identified (f). Ultimately, we propose that the upregulation of genes encoding efflux pumps and other virulence factors in response to IAA promotes the growth of PtoDC3000 in plant tissue
Paper: PmeR, a TetR-like transcriptional regulator, is involved in both auxin signaling and virulence in the plant pathogen Pseudomonas syringae strain PtoDC3000. Chia-Yun Lee, et al. mBio. 2025 Sep;16(9). PMC12421961, F8
Pathway figure: Working model for the role of PmeR in regulating IAA responses and virulence in PtoDC3000
